N-Acyl-D-aspartate
KEGG compound C06380

[Properties]
- Formula: C5H6NO5R

[Reactions]
- N-Acyl-D-aspartate + H2O <=> Carboxylate + D-Aspartate (R02182, EC 3.5.1.83)

[Comment]
- Generic compound in reaction hierarchy

[Cross-references]
- PubChem: 8616
